A mathematical model

Compartments: bioreactor (size 1)

Species
- Fumarate: symbol fum_e; initial 1
- CO2: symbol co2_e; initial 1
- D-Glucose: symbol glc__D_e; initial 1
- Acetaldehyde: symbol acald_e; initial 1
- Phosphate: symbol pi_e; initial 1
- O2: symbol o2_e; initial 1
- Ammonium: symbol nh4_e; initial 1
- D-Fructose: symbol fru_e; initial 1
- Pyruvate: symbol pyr_e; initial 1
- L-Glutamate: symbol glu__L_e; initial 1
- 2-Oxoglutarate: symbol akg_e; initial 1
- D-Lactate: symbol lac__D_e; initial 1
- Acetate: symbol ac_e; initial 1
- Ethanol: symbol etoh_e; initial 1
- biomass: symbol X; initial 1
- H+: symbol h_e; initial 1
- L-Glutamine: symbol gln__L_e; initial 1
- L-Malate: symbol mal__L_e; initial 1
- Succinate: symbol succ_e; initial 1
- Formate: symbol for_e; initial 1
- H2O: symbol h2o_e; initial 1

Rules and equations
- ub_EX_fum_e = ub_EX_fum_e_fba
- lb_EX_fum_e = max(lb_EX_fum_e_fba, (-bioreactor) * fum_e / dt)
- ub_EX_co2_e = ub_EX_co2_e_fba
- lb_EX_co2_e = max(lb_EX_co2_e_fba, (-bioreactor) * co2_e / dt)
- ub_EX_glc__D_e = ub_EX_glc__D_e_fba
- lb_EX_glc__D_e = max(lb_EX_glc__D_e_fba, (-bioreactor) * glc__D_e / dt)
- ub_EX_acald_e = ub_EX_acald_e_fba
- lb_EX_acald_e = max(lb_EX_acald_e_fba, (-bioreactor) * acald_e / dt)
- ub_EX_pi_e = ub_EX_pi_e_fba
- lb_EX_pi_e = max(lb_EX_pi_e_fba, (-bioreactor) * pi_e / dt)
- ub_EX_o2_e = ub_EX_o2_e_fba
- lb_EX_o2_e = max(lb_EX_o2_e_fba, (-bioreactor) * o2_e / dt)
- ub_EX_nh4_e = ub_EX_nh4_e_fba
- lb_EX_nh4_e = max(lb_EX_nh4_e_fba, (-bioreactor) * nh4_e / dt)
- ub_EX_fru_e = ub_EX_fru_e_fba
- lb_EX_fru_e = max(lb_EX_fru_e_fba, (-bioreactor) * fru_e / dt)
- ub_EX_pyr_e = ub_EX_pyr_e_fba
- lb_EX_pyr_e = max(lb_EX_pyr_e_fba, (-bioreactor) * pyr_e / dt)
- ub_EX_glu__L_e = ub_EX_glu__L_e_fba
- lb_EX_glu__L_e = max(lb_EX_glu__L_e_fba, (-bioreactor) * glu__L_e / dt)
- ub_EX_akg_e = ub_EX_akg_e_fba
- lb_EX_akg_e = max(lb_EX_akg_e_fba, (-bioreactor) * akg_e / dt)
- ub_EX_lac__D_e = ub_EX_lac__D_e_fba
- lb_EX_lac__D_e = max(lb_EX_lac__D_e_fba, (-bioreactor) * lac__D_e / dt)
- ub_EX_ac_e = ub_EX_ac_e_fba
- lb_EX_ac_e = max(lb_EX_ac_e_fba, (-bioreactor) * ac_e / dt)
- ub_EX_etoh_e = ub_EX_etoh_e_fba
- lb_EX_etoh_e = max(lb_EX_etoh_e_fba, (-bioreactor) * etoh_e / dt)
- ub_EX_X = ub_EX_X_fba
- lb_EX_X = max(lb_EX_X_fba, (-bioreactor) * X / dt)
- ub_EX_h_e = ub_EX_h_e_fba
- lb_EX_h_e = max(lb_EX_h_e_fba, (-bioreactor) * h_e / dt)
- ub_EX_gln__L_e = ub_EX_gln__L_e_fba
- lb_EX_gln__L_e = max(lb_EX_gln__L_e_fba, (-bioreactor) * gln__L_e / dt)
- ub_EX_mal__L_e = ub_EX_mal__L_e_fba
- lb_EX_mal__L_e = max(lb_EX_mal__L_e_fba, (-bioreactor) * mal__L_e / dt)
- ub_EX_succ_e = ub_EX_succ_e_fba
- lb_EX_succ_e = max(lb_EX_succ_e_fba, (-bioreactor) * succ_e / dt)
- ub_EX_for_e = ub_EX_for_e_fba
- lb_EX_for_e = max(lb_EX_for_e_fba, (-bioreactor) * for_e / dt)
- ub_EX_h2o_e = ub_EX_h2o_e_fba
- lb_EX_h2o_e = max(lb_EX_h2o_e_fba, (-bioreactor) * h2o_e / dt)

Functions
- max(x, y) = {x if x > y; otherwise y}
- min(x, y) = {x if x < y; otherwise y}

Parameters
dt = 0.1 3600*second; ub_EX_fum_e_fba = 1000 10^-3 mole 3600*second^-1; lb_EX_fum_e_fba = 0 10^-3 mole 3600*second^-1; ub_EX_co2_e_fba = 1000 10^-3 mole 3600*second^-1; lb_EX_co2_e_fba = -1000 10^-3 mole 3600*second^-1; ub_EX_glc__D_e_fba = 1000 10^-3 mole 3600*second^-1; lb_EX_glc__D_e_fba = -10 10^-3 mole 3600*second^-1; ub_EX_acald_e_fba = 1000 10^-3 mole 3600*second^-1; lb_EX_acald_e_fba = 0 10^-3 mole 3600*second^-1; ub_EX_pi_e_fba = 1000 10^-3 mole 3600*second^-1; lb_EX_pi_e_fba = -1000 10^-3 mole 3600*second^-1; ub_EX_o2_e_fba = 1000 10^-3 mole 3600*second^-1
lb_EX_o2_e_fba = -1000 10^-3 mole 3600*second^-1; ub_EX_nh4_e_fba = 1000 10^-3 mole 3600*second^-1; lb_EX_nh4_e_fba = -1000 10^-3 mole 3600*second^-1; ub_EX_fru_e_fba = 1000 10^-3 mole 3600*second^-1; lb_EX_fru_e_fba = 0 10^-3 mole 3600*second^-1; ub_EX_pyr_e_fba = 1000 10^-3 mole 3600*second^-1; lb_EX_pyr_e_fba = 0 10^-3 mole 3600*second^-1; ub_EX_glu__L_e_fba = 1000 10^-3 mole 3600*second^-1; lb_EX_glu__L_e_fba = 0 10^-3 mole 3600*second^-1; ub_EX_akg_e_fba = 1000 10^-3 mole 3600*second^-1; lb_EX_akg_e_fba = 0 10^-3 mole 3600*second^-1; ub_EX_lac__D_e_fba = 1000 10^-3 mole 3600*second^-1
lb_EX_lac__D_e_fba = 0 10^-3 mole 3600*second^-1; ub_EX_ac_e_fba = 1000 10^-3 mole 3600*second^-1; lb_EX_ac_e_fba = 0 10^-3 mole 3600*second^-1; ub_EX_etoh_e_fba = 1000 10^-3 mole 3600*second^-1; lb_EX_etoh_e_fba = 0 10^-3 mole 3600*second^-1; ub_EX_X_fba = 1000 10^-3 mole 3600*second^-1; lb_EX_X_fba = 0 10^-3 mole 3600*second^-1; ub_EX_h_e_fba = 1000 10^-3 mole 3600*second^-1; lb_EX_h_e_fba = -1000 10^-3 mole 3600*second^-1; ub_EX_gln__L_e_fba = 1000 10^-3 mole 3600*second^-1; lb_EX_gln__L_e_fba = 0 10^-3 mole 3600*second^-1; ub_EX_mal__L_e_fba = 1000 10^-3 mole 3600*second^-1
lb_EX_mal__L_e_fba = 0 10^-3 mole 3600*second^-1; ub_EX_succ_e_fba = 1000 10^-3 mole 3600*second^-1; lb_EX_succ_e_fba = 0 10^-3 mole 3600*second^-1; ub_EX_for_e_fba = 1000 10^-3 mole 3600*second^-1; lb_EX_for_e_fba = 0 10^-3 mole 3600*second^-1; ub_EX_h2o_e_fba = 1000 10^-3 mole 3600*second^-1; lb_EX_h2o_e_fba = -1000 10^-3 mole 3600*second^-1

This is ecoli (BOUNDS) (SBML model, repository matthiaskoenig/sbmlutils).



E.coli core DFBA model
Model version: 8
BOUNDS submodel
Submodel for dynamically calculating the flux bounds. The dynamically changing flux bounds are the input to the FBA model.
Description
This is a metabolism model of Escherichia coli str. K-12 substr. MG1655 in SBML format.
The content of this model has been carefully created in a manual research effort. This file has been exported from the software COBRApy and further processed with the JSBML-based ModelPolisher application.
Copyright © 2016 The Regents of the University of California.
Redistribution and use of any part of this model from BiGG Models knowledge-base, with or without modification, are permitted provided that the following conditions are met:
Redistributions of this SBML file must retain the above copyright notice, this list of conditions and the following disclaimer.
Redistributions in a different form must reproduce the above copyright notice, this list of conditions and the following disclaimer in the documentation and/or other materials provided with the distribution.
For specific licensing terms about this particular model and regulations of commercial use, see this model in BiGG Models knowledge-base.
References When using content from BiGG Models knowledge-base in your research works, please cite
King ZA, Lu JS, Dräger A, Miller PC, Federowicz S, Lerman JA, Ebrahim A, Palsson BO, and Lewis NE. (2015). BiGG Models: A platform for integrating, standardizing, and sharing genome-scale models. Nucl Acids Res. doi:10.1093/nar/gkv1049